# Outer Membrane Pore-forming Protein II (OMPP-II) Superfamily (Transporter Classification Database)

Niederweis, M. (2003). Mycobacterial porins--new channel proteins in unique outer membranes. Mol. Microbiol. 49: 1167-1177; B. L. Reddy and M. H. Saier, Jr., PLOS One, DOI: 10.1371; journal.pone.0152733, April 11, 2016
1.B.24 - The Mycobacterial Porin (MBP) Family
1.B.58 - The Nocardial Hetero-oligomeric Cell Wall Channel (NfpA/B) Family